Reaction: Reduced acceptor + 2-phenylacetaldehyde + NH4(+) = 2-phenylethylamine + Acceptor + H2O
Not balanced or not checked.

The same reaction in each source database:
- SABIO-RK: H2O + 2-Phenylethylamine + Acceptor = NH3 + Phenylacetaldehyde + Reduced acceptor

Names: methylamine dehydrogenase (amicyanin)
EC numbers: 1.4.9.1 (methylamine dehydrogenase (amicyanin))
Source identifiers: SABIO-RK 2517
MetaNetX MNXR189136
